FGF23
Type: protein
Organism: Homo sapiens
Identifier: Q9GZV9
Protein name: Fibroblast growth factor 23

Curated causal relations that act on it:
1. FAM20C (Extracellular serine/threonine protein kinase FAM20C) down-regulates the activity of FGF23 by phosphorylation at Ser180 (IPRRHTRsAEDDSER).
  Evidence (PMID 24706917; Homo sapiens): Here we show that Fam20C directly phosphorylates FGF23 on Ser(180)   Our above results support, phosphorylation of FGF23 at Ser180 inhibits O-glycosylation and would therefore promote hormone proteolysis and thus inactivation.